ginsenoside C-Mc (cpd32048) in ModelSEED biochemistry

formula C41H70O12, charge 0, mass 754.997; SMILES CC(C)=CCC[C@](C)(O[C@@H]1O[C@H](CO[C@@H]2O[C@@H](CO)[C@H](O)[C@H]2O)[C@@H](O)[C@H](O)[C@H]1O)[C@H]1CC[C@]2(C)[C@@H]1[C@H](O)C[C@@H]1[C@@]3(C)CC[C@H](O)C(C)(C)[C@@H]3CC[C@]12C; InChIKey CJFGBCWGOQRURQ-JFJIKBJRSA-N

Synonyms: 20-[alpha-L-arabinofuranosyl-(1->6)-beta-D-glucopyranosyloxy]dammar-24-ene-3beta,12-diol; ginsenoside Mc

MetaCyc CPD-15454

Formed in:
- H2O + ginsenoside C-Mc1 => D-Glucose + ginsenoside C-Mc (rxn41827)
- 2 H2O + ginsenoside Rc => 2 D-Glucose + ginsenoside C-Mc (rxn42209)